Transferred to 1.14.14.117
EC 1.14.13.175
Class: Oxidoreductases > Acting on paired donors, with incorporation or reduction of molecular oxygen > With NADH or NADPH as one donor, and incorporation of one atom of oxygen into the other donor

## Reactions in KEGG
* O-Methylsterigmatocystin + 2 [Reduced NADPH---hemoprotein reductase] + 2 Oxygen <=> Aflatoxin B1 + 2 [Oxidized NADPH---hemoprotein reductase] + H2O + Methanol + CO2 (R10319)
* Dihydro-O-methylsterigmatocystin + 2 [Reduced NADPH---hemoprotein reductase] + 2 Oxygen <=> Aflatoxin B2 + 2 [Oxidized NADPH---hemoprotein reductase] + H2O + Methanol + CO2 (R10320)

## Comment
* Transferred entry: aflatoxin B synthase. Now EC 1.14.14.117, aflatoxin B synthase

## History
* EC 1.14.13.175 created 2013, deleted 2018
